# glucosylgalactose phosphorylase
EC 2.4.1.388
Class: Transferases > Glycosyltransferases > Hexosyltransferases
Systematic name: beta-D-glucosyl-(1->4)-D-galactose:phosphate alpha-D-glucosyltransferase (configuration-inverting)
Also called: 4-O-beta-D-glucosyl-D-galactose phosphorylase

[Reaction]
beta-D-glucosyl-(1->4)-D-galactose + phosphate = alpha-D-glucopyranose 1-phosphate + D-galactopyranose

[Reactions in KEGG]
beta-D-Glucosyl-(1->4)-D-galactose + Orthophosphate <=> D-Glucose 1-phosphate + D-Galactose (R12979)

[Substrates]
beta-D-glucosyl-(1->4)-D-galactose; phosphate

[Products]
alpha-D-glucopyranose 1-phosphate; D-galactopyranose

[Comment]
The enzyme from the bacterium Paenibacillus polymyxa belongs to glycoside hydrolase family 94. It has a much lower activity with 4-O-beta-D-glucosyl-L-arabinose.

[Orthologs]
glucosylgalactose phosphorylase (K25764)

[History]
EC 2.4.1.388 created 2022

[References]
De Doncker M et al. Exploration of GH94 Sequence Space for Enzyme Discovery Reveals a Novel Glucosylgalactose Phosphorylase Specificity. Chembiochem 22:3319-3325 (2021) PMID:34541742
